HSX1 (SGD:S000006707)
Organism: Saccharomyces cerevisiae S288C
Type: Gene Ontology causal activity model

Annotated activities:
- HSX1 acts in translational elongation [curator inference: PMID 9023104]
- HSX1 has triplet codon-amino acid adaptor activity [match to sequence model: PMID 9023104]
Other statements:
- HSX1 (located in cytosol) [curator inference: PMID 9023104]